One subsystem of iSbBS512_1146, a genome-scale metabolic model of Shigella boydii CDC 3083-94: 22 reactions and 23 genes.

reaction | equation | compartment | EC | gene rule | PMID
3-deoxy-D-arabino-heptulosonate 7-phosphate synthetase | D-Erythrose 4-phosphate + H2O + Phosphoenolpyruvate => 2-Dehydro-3-deoxy-D-arabino-heptonate 7-phosphate + Phosphate | cytosol | 2.5.1.54 | aroF [SbBS512_E2988] or aroG [SbBS512_E0675] or aroH [SbBS512_E1908] | -
3-dehydroquinate synthase | 2-Dehydro-3-deoxy-D-arabino-heptonate 7-phosphate => 3-Dehydroquinate + Phosphate | cytosol | 4.2.3.4 | aroB [SbBS512_E3766] | -
3-dehydroquinate dehydratase, irreversible | 3-Dehydroquinate => 3-Dehydroshikimate + H2O | cytosol | 4.2.1.10 | aroD [SbBS512_E1896] | -
Shikimate dehydrogenase | 3-Dehydroshikimate + H+ + NADPH <=> NADP+ + Shikimate | cytosol | 1.1.1.25, 1.1.1.282 | SbBS512_E1895 or aroE [SbBS512_E3666] | -
Shikimate kinase | ATP + Shikimate => ADP + H+ + Shikimate 5-phosphate | cytosol | 2.7.1.71 | aroK [SbBS512_E3767] or aroL [SbBS512_E0305] | -
3-phosphoshikimate 1-carboxyvinyltransferase | Phosphoenolpyruvate + Shikimate 5-phosphate <=> 5-O-(1-Carboxyvinyl)-3-phosphoshikimate + Phosphate | cytosol | 2.5.1.19 | aroA [SbBS512_E2420] | -
Chorismate synthase | 5-O-(1-Carboxyvinyl)-3-phosphoshikimate => Chorismate + Phosphate | cytosol | 4.2.3.5 | aroC [SbBS512_E2707] | -
Anthranilate synthase | Chorismate + L-Glutamine => Anthranilate + L-Glutamate + H+ + Pyruvate | cytosol | 4.1.3.27 | trpD [SbBS512_E1488] and trpE [SbBS512_E1489] | -
Anthranilate phosphoribosyltransferase | Anthranilate + 5-Phospho-alpha-D-ribose 1-diphosphate => Diphosphate + N-(5-Phospho-D-ribosyl)anthranilate | cytosol | 2.4.2.18 | trpD [SbBS512_E1488] | -
Phosphoribosylanthranilate isomerase (irreversible) | N-(5-Phospho-D-ribosyl)anthranilate => 1-(2-Carboxyphenylamino)-1-deoxy-D-ribulose 5-phosphate | cytosol | 5.3.1.24 | trpC [SbBS512_E1487] | -
Indole-3-glycerol-phosphate synthase | 1-(2-Carboxyphenylamino)-1-deoxy-D-ribulose 5-phosphate + H+ => C'-(3-Indolyl)-glycerol 3-phosphate + CO2 + H2O | cytosol | 4.1.1.48 | trpC [SbBS512_E1487] | -
Tryptophan synthase (indoleglycerol phosphate) | C'-(3-Indolyl)-glycerol 3-phosphate + L-Serine => Glyceraldehyde 3-phosphate + H2O + L-Tryptophan | cytosol | 4.2.1.20 | trpA [SbBS512_E1485] and trpB [SbBS512_E1486] | -
Tryptophanase (L-tryptophan) | H2O + L-Tryptophan <=> Indole + Ammonium + Pyruvate | cytosol | 4.1.99.1 | tnaA [SbBS512_E4214] | -
Tryptophan synthase (indole) | Indole + L-Serine => H2O + L-Tryptophan | cytosol | 4.2.1.122, 4.2.1.20 | trpA [SbBS512_E1485] and trpB [SbBS512_E1486] | -
Tryptophan synthase (indoleglycerol phosphate) | C'-(3-Indolyl)-glycerol 3-phosphate => Glyceraldehyde 3-phosphate + Indole | cytosol | 4.1.2.8, 4.2.1.20 | trpA [SbBS512_E1485] and trpB [SbBS512_E1486] | -
Phenylalanine transaminase | 2-Oxoglutarate + L-Phenylalanine <=> L-Glutamate + Phenylpyruvate | cytosol | 2.6.1.57, 2.6.1.5, 2.6.1.9, 2.6.1.1 | tyrB [SbBS512_E4541] or aspC [SbBS512_E2390] or ilvE [SbBS512_E4150] | -
Tyrosine transaminase | 2-Oxoglutarate + L-Tyrosine <=> 3-(4-Hydroxyphenyl)pyruvate + L-Glutamate | cytosol | 2.6.1.57, 2.6.1.5, 2.6.1.9, 2.6.1.1 | tyrB [SbBS512_E4541] or aspC [SbBS512_E2390] | -
Chorismate mutase | Chorismate => Prephenate | cytosol | 5.4.99.5 | pheA [SbBS512_E2986] or tyrA [SbBS512_E2987] | -
Prephenate dehydrogenase | NAD+ + Prephenate => 3-(4-Hydroxyphenyl)pyruvate + CO2 + NADH | cytosol | 1.3.1.12 | tyrA [SbBS512_E2987] | -
Prephenate dehydratase | H+ + Prephenate => CO2 + H2O + Phenylpyruvate | cytosol | 4.2.1.91, 4.2.1.51 | pheA [SbBS512_E2986] | -
Quinate dehydrogenase | NAD+ + Quinate <=> 3-Dehydroquinate + 2 H+ + NADH | cytosol | 1.1.1.24, 1.1.1.282 | SbBS512_E1895 | -
Phospho-L-tyrosine phosphatase (periplasmic) | H2O + Phosphotyrosine => Phosphate + L-Tyrosine | periplasm | - | aphA [SbBS512_E4569] | -

Genes: trpD, trpE, pheA, tyrA, aroC, aroF, aroG, aroH, aroB, aroD, trpC, tyrB, aspC, ilvE, aroA, SbBS512_E1895, aroE, aroK, aroL, tnaA, trpA, trpB, aphA

Subsystem: Tyrosine, Tryptophan, and Phenylalanine Metabolism